SynGO synapse annotation of Cpeb3
Organism: Mus musculus
Type: Gene Ontology causal activity model
Rationale: Figure 7: confocal imaging of dendritic spines in cultured hippocampal neurons (11DIV) expressing controls, wildtype CPEB3 and various CPEB3 mutants showed that CPEB3 overexpression strongly decreased spine density but not in CPEB3-Δubiquitination. "However, expressing CPEB3-UbKO resulted in pronounced increase of number of spines and filopodia, whereas CPEB3 fused to either DsRed or SUMO resulted in a phenotype similar to wild type CPEB3. Taken together, our data suggest that the ability of Neurl1 to ubiquitinate CPEB3 is a limiting factor and facilitates hippocampal synaptic plasticity and hippocampal-dependent memory by modulating CPEB3 translational activity through ubiquitination with consequent induction of an increase of GluA1 and GluA2 protein levels and the formation of new spines.". Experimental description: suppl. M&M: "Hippocampal Cultures - Hippocampi were dissected from C57BL6/J mice at postnatal day 1-2, ..." Lentivirus Infections of Cultured Hippocampal Neurons "The coding regions of CPEB3, Neurl1-F, Neurl1-F Rm , CPEB3-Ub KO , CPEB3-EGFP, CPEB3- SUMO and CPEB3ΔNter were amplified by PCR from their original vectors and subcloned into the FUGW vector (kind gift of Pavel Osten, Dittgen et al., 2004; 5'linker: AgeI or BamHI; 3'linker: EcoRI or BsrGI). For the production of lentiviruses, the FUGW constructs were co-transfected with the two helper plasmids pMD2.G and psPax2 plasmids (Addgene) in HEK293FT cells (Invitrogen) following the manufacturer's instructions."
Gene products: Cpeb3

Annotated activities:
1. activity of Cpeb3 [PMID 22153079]
   part of: regulation of postsynapse assembly (occurs in glutamatergic synapse (part of hippocampal formation)) [PMID 22153079]